glutamate receptor ionotropic, NMDA 3B
KEGG ortholog K05214
Symbol: GRIN3B

Pathways
* Calcium signaling pathway (map04020)
* cAMP signaling pathway (map04024)
* Neuroactive ligand-receptor interaction (map04080)
* Neuroactive ligand signaling (map04082)
* Glutamatergic synapse (map04724)
* map04900 (map04900)
* Spinocerebellar ataxia (map05017)
* Prion disease (map05020)
* Cocaine addiction (map05030)
* Amphetamine addiction (map05031)
* Nicotine addiction (map05033)
* Alcoholism (map05034)

Functional classification
* KEGG Orthology (KO) > Brite Hierarchies > Protein families: signaling and cellular processes > Ion channels
* Ion channels > Ligand-gated channels > Glutamate (ionotropic)

Genes in model organisms
* Homo sapiens (human): GRIN3B
* Mus musculus (house mouse): Grin3b
* Rattus norvegicus (rat): Grin3b
* Danio rerio (zebrafish): grin3bb, grin3ba

Cross-references
* GO: 0004972 0005234
* TC: 1.A.10.1

References
* Andersson O et al. Nucleotide sequence, genomic organization, and chromosomal localization of genes encoding the human NMDA receptor subunits NR3A and NR3B. Genomics 78:178-84 (2001) doi:10.1006/geno.2001.6666
